EC 3.2.1.91: cellulose 1,4-beta-cellobiosidase (non-reducing end) (BRENDA) (part 3 of 9)
Reaction: Hydrolysis of (1->4)-beta-D-glucosidic linkages in cellulose and cellotetraose, releasing cellobiose from the non-reducing ends of the chains

Substrates and products (continued):
- carboxymethylcellulose + H2O -> cellobiose + ? (product: CBH I, exo-glucanase); Trichoderma reesei [Witte 1990]
- carboxymethylcellulose + H2O -> glucose + cellobiose + cellutetraose; Acetivibrio thermocellus, Acetivibrio thermocellus CBH III, Niallia circulans [Singh 1993, Kim 1995]
- carboxymethylcellulose + H2O -> glucose + cellobiose + cellutetraose (product: CBH II, endo-glucanase); Trichoderma reesei [Witte 1990]
- cello-oligosaccharides + H2O -> ? (natural and derivatized cello-oligosaccharides, H3PO4-swollen cellulose, Avicel, laminarin, lichenan, barley glucan); Acetivibrio thermocellus [Bhat 2001]
- cellobiose + H2O -> ? (0.11% activity compared to 4-nitrophenyl beta-D-cellobioside); Fomitopsis pinicola [Shin 2010]
- cellodextrins + H2O -> cellobiose + D-glucose + cellotriose; Thermothelomyces heterothallicus [Fracheboud 1989]
- cellohexaose + 3 H2O -> 3 cellobiose (complete degradation within 30 min, 50°C); Thermothielavioides terrestris, Thermothielavioides terrestris ATCC 3808 [Woon 2016a]
- cellohexaose + H2O -> ?; Trichoderma reesei [Koivula 2002]
- cellohexaose + H2O -> cellobiose + cellotetraose; Aspergillus ficuum [Hayashida 1988]
- cellohexaose + H2O -> cellobiose + cellotetraose + cellotriose; Streptomyces coelicolor [Lee 2018]
- cellohexaose + H2O -> cellobiose + cellotriose + cellotetraose (product: enzyme does not release D-glucose); Orpinomyces sp., Orpinomyces sp. Y102 [Chen 2014]
- cellohexaose + H2O -> cellotriose + cellobiose + cellotetraose; Irpex lacteus, Trichoderma koningii, Niallia circulans [Kanda 1988, Wood 1972, Kim 1995]
- celloligosaccharides + H2O -> cellobiose + H2O; Fibrobacter succinogenes [Huang 1987]
- cellooligosaccharide + H2O -> cellobiose (degree of polymerization is 25); Aspergillus ficuum [Hayashida 1988]
- cellopentaose + H2O -> ?; Trichoderma reesei [Koivula 2002]
- cellopentaose + H2O -> cellobiose + ?; Aspergillus ficuum [Hayashida 1988]
- cellopentaose + H2O -> cellobiose + ? (product: cellobiose is the major product); Talaromyces purpureogenus, Talaromyces purpureogenus KJS506 [Lee 2011]
- cellopentaose + H2O -> cellobiose + cellotriose; Streptomyces coelicolor [Lee 2018]
- cellopentaose + H2O -> cellobiose + cellotriose (good substrate); Pyricularia oryzae [Takahashi 2010]
- cellopentaose + H2O -> cellobiose + D-glucose; Acetivibrio thermocellus [Kataeva 2002]
- cellopentaose + H2O -> cellobiose + D-glucose + cellotriose; Irpex lacteus, Talaromyces purpureogenus, Niallia circulans [Kanda 1988, Kamagata 1986, Kim 1995]
- cellopentaose + H2O -> cellotriose + cellobiose; Teredinibacter turnerae, Teredinibacter turnerae T7902 [Ekborg 2007]
- cellopentaose + H2O -> cellotriose + cellobiose (cellobiose is preferentialls released from the nonreducing end by exocellulase E3, cellopentaose is labeled at the reducing end with (18)O, the products are analyzed by ionspray mass spectrometry, 61% of the (18)O is found in cellotriose); Thermobifida fusca [Barr 1996]
- cellopentaose + H2O -> cellotriose + cellobiose (cellobiose is preferentially released from the nonreducing end by CBH II, cellopentaose is labeled at the reducing end with (18)O, the products are analyzed by ionspray mass spectrometry, 63% of the (18)O is found in cellotriose); Trichoderma reesei [Barr 1996]
- cellopentaose + H2O -> cellotriose + cellobiose (complete degradation within 30 min, 50°C); Thermothielavioides terrestris, Thermothielavioides terrestris ATCC 3808 [Woon 2016a]
- cellotetraose + H2O -> 2 cellobiose; Acetivibrio thermocellus, Teredinibacter turnerae, Teredinibacter turnerae T7902, Streptomyces coelicolor, Streptomyces coelicolor A(3), Aspergillus ficuum [Kataeva 2002, Ekborg 2007, Lee 2018, Hayashida 1988]
- cellotetraose + H2O -> 2 cellobiose (complete degradation within 30 min, 50°C); Thermothielavioides terrestris, Thermothielavioides terrestris ATCC 3808 [Woon 2016a]
- cellotetraose + H2O -> ?; Trichoderma reesei [Koivula 2002]
- cellotetraose + H2O -> cellobiose + ? (good substrate); Pyricularia oryzae [Takahashi 2010]
- cellotetraose + H2O -> cellobiose + ? (product: cellobiose is the major product); Talaromyces purpureogenus [Lee 2011]
- cellotetraose + H2O -> cellobiose + D-glucose + cellotriose; Talaromyces purpureogenus, Trichoderma koningii, Thermoclostridium stercorarium, Trichoderma reesei [Kamagata 1986, Wood 1972, Bronnenmeier 1991, Wohlfahrt 2003]
- cellotetraose + H2O -> cellobiose + D-glucose + cellotriose (product: different combinations and proportions of products); Thermothelomyces heterothallicus, Cellulomonas uda [Fracheboud 1989, Nakamura 1988]
- cellotetraose + H2O -> cellobiose + D-glucose + cellotriose (product: preferably cellobiose); Niallia circulans [Kim 1995]
- cellotriitol + H2O -> cellobiose + sorbitol; Thermothelomyces heterothallicus [Fracheboud 1989]
- cellotriose + H2O -> ?; Trichoderma reesei [Koivula 2002]
- cellotriose + H2O -> cellobiose + D-glucose; Aspergillus ficuum [Hayashida 1988]
- cellotriose + H2O -> cellobiose + D-glucose (complete degradation within 30 min, 50°C); Thermothielavioides terrestris, Thermothielavioides terrestris ATCC 3808 [Woon 2016a]
- cellotriose + H2O -> cellobiose + glucose; Thermothelomyces heterothallicus, Irpex lacteus, Fibrobacter succinogenes, Niallia circulans [Fracheboud 1989, Kanda 1988, Huang 1987, Kim 1995]
- cellotriose + H2O -> glucose + cellobiose; Acetivibrio thermocellus [Kataeva 2002]
- Celluclast-treated Avicel + H2O -> cellobiose + ? (the recombinant enzyme is inactive with Avicel, but can digest Celluclast-treated Avicel producing cellobiose); Thermothielavioides terrestris [Woon 2016b]
- cellulose + H2O -> ?; Trichoderma reesei, Saccharophagus degradans, Saccharophagus degradans 2-40T, Saccharophagus degradans 2-40 / ATCC 43961, Trichoderma sp. [von Ossowski 2003, Taylor 2006, Zhang 2006]
- cellulose + H2O -> ? (substrates are phosphoric acid-treated cotton, carboxymethylcellulose, bacterial microcrystalline cellulose, and phosphoric acid-swollen cellulose, as well as 8-mg/ml Whatman no. 1 filter paper, substrate specificity of wild-type and mutant enzymes, overview); Thermobifida fusca [Vuong 2009a]
- cellulose + H2O -> cellobiose + ?; Humicola insolens, Cellulomonas fimi, Trichoderma viride, Caldicellulosiruptor saccharolyticus, Rasamsonia emersonii, Aspergillus nidulans, Aspergillus nidulans ATCC 38163 [Varrot 2003, Duncan 2005, Tatsumi 2006, Park 2011, Tuohy 2002, Gavlighi 2013]
- cellulose + H2O -> cellobiose + ? (100% activity with 5 mg cellulose, 30% activity with 0.5 mg cellulose as substrate); Pyricularia oryzae [Takahashi 2010]
- cellulose + H2O -> cellobiose + ? (activity with bacterial microcrystalline cellulose, phosphoric acid-treated swollen cellulose, phosphoric acid-treated cotton, and carboxymethyl cellulose); Thermobifida fusca [Vuong 2009b]
- cellulose + H2O -> cellobiose + ? (hydrolyses pure cellulose, either as highly crystalline native cotton or as highly hydrated amorphous cellulose. No activity with carboxymethylcellulose); Thermothelomyces thermophilus, Thermothelomyces thermophilus ATCC 42464 [Fracheboud 1989]
- cellulose + H2O -> cellobiose + ? (hydrolysis of filter paper by intact cellobiohydrolase I in the presence of additional cellulose binding domains has a synergistic effect, leading to an increase of the sugar production of up to 30%); Trichoderma reesei [Lemos 2003]
- cellulose + H2O -> cellobiose + ? (the enzyme acts on anthranilic-acid-labelled bacterial cellulose, bacterial microcrystalline cellulose, and endoglucanase-pretreated bacterial cellulose, preparation, overview); Trichoderma reesei, Trichoderma reesei QM9414 [Kipper 2005]
- cellulose + H2O -> cellobiose + ? (the enzyme hydrolyzes beta-1,4-linkages); Phanerodontia chrysosporium [Howard 2005b]
- cellulose + H2O -> cellobiose + cellohexaose (hydrolyzes Avicel and filter paper, efficiency of hydrolysis increases in the following order: Gh9, Gh9-Fn31,2, Gh9-Fn31,2-CBDIII); Acetivibrio thermocellus [Kataeva 2002]
- cellulose + H2O -> cellobiose + D-glucose + cellotriose; Trichoderma reesei, Phanerodontia chrysosporium, Phanerodontia chrysosporium CBH I, Acetivibrio thermocellus, Acetivibrio thermocellus CBH III, Trichoderma reesei Cel6A, Thermoclostridium stercorarium, Aspergillus niger, Thermotoga sp., Thermotoga sp. FjSS3-B.1 [Mattinen 1997, Divne 1994, Witte 1990, Igarashi 1998, Linder 1996, Singh 1993, Koivula 1998, Bronnenmeier 1991, Singh 1990, Ruttersmith 1991, Munoz 2001]
- cellulose + H2O -> cellobiose + D-glucose + cellotriose (Cel6A is a more endo-processive enzyme, whereas Cel7A is essentially a processive enzyme, both forms show a synergistic effect in the digestion of bacterial cellulose); Humicola insolens [Boisset 2000]
- cellulose + H2O -> cellobiose + D-glucose + cellotriose (product: different combinations and proportions of products depending on organism); Thermothelomyces heterothallicus, Cellulomonas uda, Irpex lacteus, Athelia rolfsii, Fibrobacter succinogenes, Trichoderma reesei, Trichoderma harzianum, Talaromyces purpureogenus, Penicillium sp., Trichoderma viride, Cellulomonas fimi, Thermoclostridium stercorarium, Fusarium oxysporum, Talaromyces pinophilus, Ruminococcus albus, Talaromyces funiculosus, Trichoderma koningii, Ruminococcus flavefaciens [Fracheboud 1989, Nakamura 1988, Kanda 1988, Sadana 1988, Huang 1988a, Shoemaker 1983, Riske 1986, Sidhu 1986, Kamagata 1986, Funaguma 1986, Bhikhabhai 1984, Odegaard 1984, Gilkes 1984, Alurralde 1984, Creuzet 1983, Mishra 1983, Wood 1988, Nummi 1983, Ohmiya 1982, Faegerstam 1980, Wood 1980, Gum 1976, Berghem 1975, Berghem 1973, Wood 1972]
- cellulose + H2O -> cellobiose + D-glucose + cellotriose (product: different combinations and proportions of products depending on organism); further papers [Kanda 1989, Wong 1988, Gardner 1987, Huang 1987]
- cellulose + H2O -> cellobiose + D-glucose + cellotriose (product: only cellobiose); Niallia circulans [Kim 1995]
- cellulose nanowhisker + H2O -> cellobiose + ? (crystalline portion of cellulose); Trichoderma reesei [Guo 2013]
- chito-oligosaccharide + H2O -> ? (oligosaccharides with a degree of polymerization between three and six units, product analysis by analyzed by mass and NMR spectrometry); Trichoderma reesei, Trichoderma longibrachiatum, Trichoderma reesei NRRL 11460, Trichoderma reesei BCRC 32924, Trichoderma reesei ATCC 56765, Trichoderma reesei RUT C-30, Trichoderma longibrachiatum ATCC 18648 [Tegl 2016]
- chitosan + H2O -> N-acetyl-D-glucosamine + ? (DA13); Trichoderma reesei, Trichoderma longibrachiatum, Trichoderma reesei NRRL 11460, Trichoderma reesei BCRC 32924, Trichoderma reesei ATCC 56765, Trichoderma reesei RUT C-30, Trichoderma longibrachiatum ATCC 18648 [Tegl 2016]
- corn stover + H2O -> cellobiose + ?; Caldicellulosiruptor saccharolyticus [Park 2011]
- corncob residue + H2O -> ?; Aspergillus niger, Aspergillus niger ATCC 64973 [Du 2018]
- cotton + H2O -> ?; Trichoderma sp. [Zhang 2006]
- crystalline cellulose + H2O -> ?; Talaromyces pinophilus [Nakabayashi 2019]
- filter paper + H2O -> ?; Trichoderma sp., Talaromyces purpureogenus, Talaromyces purpureogenus KJS506 [Zhang 2006, Lee 2011]
- filter paper + H2O -> ? (about 18% activity compared to Avicel); Streptomyces coelicolor [Lee 2018]
- filter paper + H2O -> ? (low activity); Streptomyces coelicolor [Lee 2018]
- galactan + H2O -> ? (about 30% activity compared to Avicel); Streptomyces coelicolor, Streptomyces coelicolor A(3) [Lee 2018]
- galactan + H2O -> ? (low activity); Streptomyces coelicolor [Lee 2018]
- laminarin + H2O -> ? (1.5% activity compared to 4-nitrophenyl beta-D-cellobioside); Fomitopsis pinicola, Fomitopsis pinicola KMJ812 [Shin 2010]
- lichenan + H2O -> ?; Acetivibrio thermocellus, Acetivibrio thermocellus CBH III, Thermochaetoides thermophila [Singh 1993, Ganju 1989]
- lichenan + H2O -> ? (33.8% activity compared to 4-nitrophenyl beta-D-cellobioside); Fomitopsis pinicola, Fomitopsis pinicola KMJ812 [Shin 2010]
- lichenan + H2O -> ? (high specific activity); Neocallimastix patriciarum, Neocallimastix patriciarum J11 [Wang 2013]
- melibiose + H2O -> ? (about 4% activity compared to Avicel); Streptomyces coelicolor [Lee 2018]
- methylumbelliferyl-lactoside + H2O -> methylumberlliferone + lactose; Trichoderma reesei [Witte 1990]
- microcrystalline cellulose + H2O -> ?; Trichoderma reesei [Fang 2015]
- oat spelt xylan + H2O -> ? (about 2% activity compared to Avicel); Streptomyces coelicolor [Lee 2018]
- p-nitrophenyl-beta-D-cellobioside + H2O -> p-nitrophenol + beta-D-cellobiose; Fomitopsis betulina, Fomitopsis betulina CCBAS585 [Valaskova 2006]
- p-nitrophenyl-beta-D-cellobioside + H2O -> p-nitrophenol + cellobiose; Fibrobacter succinogenes, Cellulomonas fimi, Ruminococcus albus, Ruminococcus flavefaciens, Phanerodontia chrysosporium, Phanerodontia chrysosporium CBH I, Acetivibrio thermocellus, Niallia circulans, Thermotoga sp., Thermotoga sp. FjSS3-B.1 [Huang 1988a, Gilkes 1984, Ohmiya 1982, Gardner 1987, Huang 1987, Huang 1988b, Igarashi 1998, Singh 1993, Kim 1995, Ruttersmith 1991]
- p-nitrophenyl-lactoside + H2O -> p-nitrophenol + lactose; Thermothelomyces heterothallicus, Fibrobacter succinogenes, Acetivibrio thermocellus, Acetivibrio thermocellus CBH III [Fracheboud 1989, Huang 1988a, Huang 1987, Singh 1993]
- phosphoric acid swollen cellulose + H2O -> ?; Trichoderma reesei, Trichoderma reesei QM9414, Thermochaetoides thermophila, Thermochaetoides thermophila DSM 1495 [Boonvitthya 2013, Han 2018b]
- phosphoric acid swollen cellulose + H2O -> ? (217% activity compared to cellulose); Pyricularia oryzae [Takahashi 2010]
- phosphoric acid swollen cellulose + H2O -> cellobiose + ?; Trichoderma reesei, Humicola insolens, Thermochaetoides thermophila [Heinzelman 2009b, Guo 2013]
- phosphoric acid swollen cellulose + H2O -> cellobiose + cellotriose + ? (shows 9fold higher activity toward phosphoric acid swollen cellulose than toward avicel); Irpex lacteus, Irpex lacteus MC-2 [Toda 2008]
- phosphoric acid-swollen Avicel + H2O -> cellobiose (low specific activity); Neocallimastix patriciarum [Wang 2013]
- phosphoric acid-swollen cellulose + H2O -> cellobiose + ?; Thermochaetoides thermophila [Ganju 1989]
- pretreated corn-stover + H2O -> ?; Trichoderma reesei [Fang 2015]
- pretreated rice straw + H2O -> ?; Trichoderma reesei [Fang 2015]
- regenerated amorphous cellulose + H2O -> ? (On amorphous cellulose, the enzyme is able to initiate hydrolysis on about 4% of the sites to which it could adsorb); Trichoderma reesei [Christensen 2018]
- sodium hydroxide pretreated corn stover + H2O -> ?; Trichoderma reesei, Trichoderma reesei ZU-02 [Fang 2013]
- stachyose + H2O -> ? (about 18% activity compared to Avicel); Streptomyces coelicolor, Streptomyces coelicolor A(3) [Lee 2018]
- sulforhodamine-conjugated cellohexaose + H2O -> cellotetraose + cellotriose; Pyricularia oryzae [Takahashi 2010]
- xylan + H2O -> ? (1.13% activity compared to 4-nitrophenyl beta-D-cellobioside); Fomitopsis pinicola, Fomitopsis pinicola KMJ812 [Shin 2010]
- xylan + H2O -> xylobiose + xylotetraose + xylohexaose; Acetivibrio thermocellus, Thermoclostridium stercorarium, Niallia circulans [Singh 1993, Bronnenmeier 1991, Kim 1995]
- xyloglucan + H2O -> ? (about 37% activity compared to Avicel); Streptomyces coelicolor, Streptomyces coelicolor A(3) [Lee 2018]
- xyloglucan + H2O -> ? (low activity); Streptomyces coelicolor [Lee 2018]

References:
[Fracheboud 1989] Fracheboud, D.; Canevascini, G. Isolation, purification, and properties of the exocellulase from Sporotrichum (Chrysosporium) thermophile (1989), Enzyme Microb. Technol., 11, 220-229.
[Nakamura 1988] Nakamura, K.; Kitamura, K. Cellulases of Cellulomonas uda (1988), Methods Enzymol., 160, 211-216.
[Kanda 1988] Kanda, T.; Nisizawa, K. Exocellulase of Irpex lacteus (Polyporus tulipiferae) (1988), Methods Enzymol., 160, 403-408.
[Sadana 1988] Sadana, J.C.; Patil, R.V. 1,4-beta-D-Glucan cellobiohydrolase from Sclerotium rolfsii (1988), Methods Enzymol., 160, 307-314.
[Huang 1988a] Huang, L.; Forsberg, C.W.; Thomas, D.Y. Purification and characterization of a chloride-stimulated cellobiosidase from Bacteroides succinogenes S85 (1988), J. Bacteriol., 170, 2923-2932.
[Shoemaker 1983] Shoemaker, S.; Schweickart, V.; Ladner, M.; Gelfand, M.; Kwok, S.; Myambo, K.; Innis, M. Molecular cloning of exo-cellobiohydrolase I derived from Trichoderma resei strain L27 (1983), Bio/Technology, 1, 691-696.
[Riske 1986] Riske, F.J.; Eveleigh, D.E.; Macmillan, J.D. Purification of cellobiohydrolase I from Trichoderma reesei using monoclonal antibodies in an immunomatrix (1986), J. Ind. Microbiol., 1, 259-264.
[Sidhu 1986] Sidhu, M.S.; Kalra, M.K.; Sandhu, D.K. Purification and characterization of cellulolytic enzymes from Trichoderma harzianum (1986), Folia Microbiol. (Praha), 31, 293-302.
[Kamagata 1986] Kamagata, Y.; Sasaki, H.; Takao, S. Purification and some properties of two cellobiohydrolases from Penicillium purpurogenum (1986), J. Ferment. Technol., 64, 211-217.
[Funaguma 1986] Funaguma, T.; Tsuji, H.; Hara, A. Purification and some properties of cellulose 1,4-beta-cellobiosidase from a strain of Penicillium sp. (1986), J. Ferment. Technol., 64, 77-80.
[Bhikhabhai 1984] Bhikhabhai, R.; Johansson, G.; Pettersson, G. Isolation of cellulolytic enzymes from Trichoderma reesei QM 9414 (1984), J. Appl. Biochem., 6, 336-345.
[Odegaard 1984] Odegaard, B.H.; Anderson, P.C.; Lovrien, R.E. Resolution of the multienzyme cellulase complex of Trichoderma reesei QM9414 (1984), J. Appl. Biochem., 6, 156-183.
[Gilkes 1984] Gilkes, N.R.; Langsford, M.L.; Kilburn, D.G.; Miller, R.C.; Warren, R.A.J. Mode of action and substrate specificities of cellulases from cloned bacterial genes (1984), J. Biol. Chem., 259, 10455-10459.
[Alurralde 1984] Alurralde, J.L.; Ellenrieder, G. Effect of attached carbohydrates on the activity of Trichoderma viride cellulases (1984), Enzyme Microb. Technol., 6, 467-690.
[Creuzet 1983] Creuzet, N.; Berenger, J.F.; Frixon, C. Characterization of exoglucanase and synergistic hydrolysis of cellulose in Clostridium stercorarium (1983), FEMS Microbiol. Lett., 20, 347-350.
[Mishra 1983] Mishra, C.; Vaidya, M.; Rao, M.; Deshpande, V. Purification and properties of two exocellobiohydrolases from a cellulolytic culture of Fusarium lini (1983), Enzyme Microb. Technol., 5, 430-434.
[Wood 1988] Wood, T.M. Cellobiohydrolases of Penicillium pinophilum (1988), Methods Enzymol., 160, 398-403.
[Nummi 1983] Nummi, M.; Niku-Paavola, M.L.; Lappalainen, A.; Enari, T.M.; Raunio, V. Cellobiohydrolase from Trichoderma reesei (1983), Biochem. J., 215, 677-683.
[Ohmiya 1982] Ohmiya, K.; Shimizu, M.; Taya, M.; Shimizu, S. Purification and properties of cellobiosidase from Ruminococcus albus (1982), J. Bacteriol., 150, 407-409.
[Faegerstam 1980] Faegerstam, L.G.; Pettersson, L.G. The 1,4-beta-glucan cellobiohydrolase of Trichoderma reesei QM 9414 (1980), FEBS Lett., 119, 97-100.
[Wood 1980] Wood, T.M.; McCrae, S.I.; MacFarlane, C.C. The isolation, purification and properties of the cellobiohydrolase component of Penicillium funiculosum cellulase (1980), Biochem. J., 189, 51-56.
[Gum 1976] Gum, E.K.; Brown, R.D. Structural characterization of a glycoprotein cellulase, 1,4-beta-D-glucan cellobiohydrolase C from Trichoderma viride (1976), Biochim. Biophys. Acta, 446, 371-386.
[Berghem 1975] Berghem, L.E.R.; Pettersson, L.G.; Axioe-Fredriksson, U.B. The mechanism of enzymatic cellulose degradation (1975), Eur. J. Biochem., 53, 55-62.
[Berghem 1973] Berghem, L.E.R.; Pettersson, L.G. The mechanism of enzymatic cellulose degradation. Purification of a cellulolytic enzyme from Trichoderma viride active on highly ordered cellulose (1973), Eur. J. Biochem., 37, 21-30.
[Wood 1972] Wood, T.M.; McCrae, S.I. The purification and properties of the C 1 component of Trichoderma koningii cellulase (1972), Biochem. J., 128, 1183-1192.
[Kanda 1989] Kanda, T.; Yatomi, H.; Makishima, S.; Amano, Y.; Nisizawa, K. Substrate specificities of exo- and endo-type cellulases in the hydrolysis of beta-(1-3)- and beta-(1-4)-mixed D-glucans (1989), J. Biochem., 105, 127-132.
[Wong 1988] Wong, W.K.R.; Curry, C.; Parekh, R.S.; Parekh, S.R.; Wayman, M.; Davies, R.W.; Kilburn, D.G.; Skipper, N. Wood hydrolysis by Cellulomonas fimi endoglucanase and exoglucanase coexpressed as secreted enzymes in Saccharomyces cerevisiae (1988), Bio/Technology, 6, 713-719.
[Gardner 1987] Gardner, R.M.; Doerner, K.C.; White, B.A. Purification and characterization of an exo-beta-1,4-glucanase from Ruminococcus flavefaciens FD-1 (1987), J. Bacteriol., 169, 4581-4588.
[Huang 1987] Huang, L.; Forsberg, C.W. Isolation of cellodextrinase from Bacteroides succinogenes (1987), Appl. Environ. Microbiol., 53, 1034-1041.
[Huang 1988b] Huang, L.; Forsberg, C.W. Purification and comparison of the periplasmic and extracellular forms of the cellodextrinase from Bacteroides succinogenes (1988), Appl. Environ. Microbiol., 54, 1488-1493.
[Mattinen 1997] Mattinen, M.L.; Kontteli, M.; Kerovuo, J.; Linder, M.; Annila, A.; Lindeberg, G.; Reinikainen, T.; Drakenberg, T. Three-dimensional structures of three engineered cellulose-binding domains of cellobiohydrolase I from Trichderma reesei (1997), Protein Sci., 6, 294-303.
[Divne 1994] Divne, C.; Stahlberg, J.; Reinikainen, T.; Ruohonen, L.; Pettersson, G.; Knowles J.K.; Teeri, T.T.; Jones, T.A. The three-dimensional crystal structure of the catalytic core of cellobiohydrolase I from Trichoderma reesei (1994), Science, 265, 524-528.
[Witte 1990] Witte, K.; Heitz, H.J.; Wartenberg, A. Isolation and purification of isoenzymes of cellobiolhydrolase I and II of Trichoderma reesei using LPLC methods (1990), Acta Biotechnol., 10, 41-48.
[Igarashi 1998] Igarashi, K.; Samejima, M.; Eriksson, K.E.L. Cellobiose dehydrogenase enhances Phanerochaete chrysosporium cellobiohydrolase I activity by relieving product inhibition (1998), Eur. J. Biochem., 253, 101-106.
[Linder 1996] Linder, M.; Teeri, T.T. The cellulose-binding domain of the major cellobiohydrolase of Trichoderma reesei exhibits true reversibility and a high exchange rate on crystalline cellulose (1996), Proc. Natl. Acad. Sci. USA, 93, 12251-12255.
[Singh 1993] Singh, R.N.; Akimenko, V.K. Isolation of a cellobiohydrolase of Clostridium thermocellum capable of degrading natural crystalline substrates (1993), Biochem. Biophys. Res. Commun., 192, 1123-1130.
[Koivula 1998] Koivula, A.; Kinnari, T.; Harjunpaeae, V.; Ruohonen, L.; Teleman, A.; Drakenberg, T.; Rouvinen, J.; Jones, T.A.; Teeri, T.T. Tryptophan 272: an essential determinant of crystalline cellulose degradation by Trichoderma reesei cellobiohydrolase Cel6A (1998), FEBS Lett., 429, 341-346.
[Bronnenmeier 1991] Bronnenmeier, K.; Rucknagel, K.P.; Staudenbauer, W.L. Purification and properties of a novel type of exo-1,4-beta-glucanase (avicelase II) from the cellulolytic thermophile Clostridium stercorarium (1991), Eur. J. Biochem., 200, 379-385.
[Kim 1995] Kim, C.H.; Kim, D.S. Purification and specificity of a specific endo-beta-1,4-D-glucanase (avicelase II) resemling exo-cellobiohydrolase from Bacillus circulans (1995), Enzyme Microb. Technol., 17, 248-254.
[Singh 1990] Singh, A.; Agrawal, A.K.; Abidi, A.B.; Darmwal, N.S. Properties of exoglucanase from Aspergillus niger (1990), J. Gen. Appl. Microbiol., 36, 245-253.
[Ruttersmith 1991] Ruttersmith, L.D.; Daniel, R.M. Thermostable cellobiohydrolase from the thermophilic eubacterium Thermotoga sp. strain FjSS3-B.1. Purification and properties (1991), Biochem. J., 277, 887-890.
[Bhat 2001] Bhat, S.; Owen, E.; Bhat, M.K. Isolation and characterisation of a major cellobiohydrolase (S8) and a major endoglucanase (S11) subunit from the cellulosome of Clostridium thermocellum (2001), Anaerobe, 7, 171-179.
[Boisset 2000] Boisset, C.; Fraschini, C.; Schulein, M.; Henrissat, B.; Chanzy, H. Imaging the enzymatic digestion of bacterial cellulose ribbons reveals the endo character of the cellobiohydrolase Cel6A from Humicola insolens and its mode of synergy with cellobiohydrolase Cel7A (2000), Appl. Environ. Microbiol., 66, 1444-1452.
[Kataeva 2002] Kataeva, I.A.; Seidel, R.D., 3rd; Shah, A.; West, L.T.; Li, X.L.; Ljungdahl, L.G. The fibronectin type 3-like repeat from the Clostridium thermocellum cellobiohydrolase CbhA promotes hydrolysis of cellulose by modifying its surface (2002), Appl. Environ. Microbiol., 68, 4292-4300.
[Wohlfahrt 2003] Wohlfahrt, G.; Pellikka, T.; Boer, H.; Teeri, T.T.; Koivula, A. Probing pH-dependent functional elements in proteins: modification of carboxylic acid pairs in Trichoderma reesei cellobiohydrolase Cel6A (2003), Biochemistry, 42, 10095-10103.
[Lemos 2003] Lemos, M.A.; Teixeira, J.A.; Domingues, M.R.M.; Mota, M.; Gama, F.M. The enhancement of the cellulolytic activity of cellobiohydrolase I and endoglucanase by the addition of cellulose binding domains derived from Trichoderma reesei (2003), Enzyme Microb. Technol., 32, 35-40.
[Koivula 2002] Koivula, A.; Ruohonen, L.; Wohlfahrt, G.; Reinikainen, T.; Teeri, T.T.; Piens, K.; Claeyssens, M.; Weber, M.; Vasella, A.; Becker, D.; Sinnott, M.L.; Zou, J.Y.; Kleywegt, G.J.; Szardenings, M.; Stahlberg, J.; Jones, T.A. The active site of cellobiohydrolase Cel6A from Trichoderma reesei: the roles of aspartic acids D221 and D175 (2002), J. Am. Chem. Soc., 124, 10015-10024.
[Munoz 2001] Munoz, I.G.; Ubhayasekera, W.; Henriksson, H.; Szabo, I.; Pettersson, G.; Johansson, G.; Mowbray, S.L.; Stahlberg, J. Family 7 cellobiohydrolases from Phanerochaete chrysosporium: crystal structure of the catalytic module of Cel7D (CBH58) at 1.32 A resolution and homology models of the isozymes (2001), J. Mol. Biol., 314, 1097-1111.
[von Ossowski 2003] von Ossowski, I.; Stahlberg, J.; Koivula, A.; Piens, K.; Becker, D.; Boer, H.; Harle, R.; Harris, M.; Divne, C.; Mahdi, S.; Zhao, Y.; Driguez, H.; Claeyssens, M.; Sinnott, M.L.; Teeri, T.T. Engineering the exo-loop of Trichoderma reesei cellobiohydrolase, Cel7A. A comparison with Phanerochaete chrysosporium Cel7D (2003), J. Mol. Biol., 333, 817-829.
[Varrot 2003] Varrot, A.; Frandsen, T.P.; von Ossowski, I.; Boyer, V.; Cottaz, S.; Driguez, H.; Schulein, M.; Davies, G.J. Structural basis for ligand binding and processivity in cellobiohydrolase Cel6A from Humicola insolens (2003), Structure, 11, 855-864.
[Howard 2005b] Howard, R.L. Refolding and characterization of a heterologous expressed Phanerochaete chrysosporium cellobiohydrolase (CBHl.2) (2005), Afr. J. Biotechnol., 4, 1185-1188.
[Duncan 2005] Duncan, G.; Tarling, C.A.; Bingle, W.H.; Nomellini, J.F.; Yamage, M.; Dorocicz, I.R.; Withers, S.G.; Smit, J. Evaluation of a new system for developing particulate enzymes based on the surface (S)-layer protein (RsaA) of Caulobacter crescentus: fusion with the beta-1,4-glycanase (Cex) from the cellulolytic bacterium Cellulomonas fimi yields a robust, catalytically active product (2005), Appl. Biochem. Biotechnol., 127, 95-110.
[Kipper 2005] Kipper, K.; Vaeljamaee, P.; Johansson, G. Processive action of cellobiohydrolase Cel7A from Trichoderma reesei is revealed as burst kinetics on fluorescent polymeric model substrates (2005), Biochem. J., 385, 527-535.
[Taylor 2006] Taylor, L.E.; Henrissat, B.; Coutinho, P.M.; Ekborg, N.A.; Hutcheson, S.W.; Weiner, R.M. Complete cellulase system in the marine bacterium Saccharophagus degradans strain 2-40T (2006), J. Bacteriol., 188, 3849-3861.
[Tatsumi 2006] Tatsumi, H.; Katano, H.; Ikeda, T. Kinetic analysis of enzymatic hydrolysis of crystalline cellulose by cellobiohydrolase using an amperometric biosensor (2006), Anal. Biochem., 357, 257-261.
[Ekborg 2007] Ekborg, N.A.; Morrill, W.; Burgoyne, A.M.; Li, L.; Distel, D.L. CelAB, a multifunctional cellulase encoded by Teredinibacter turnerae T7902T, a culturable symbiont isolated from the wood-boring marine bivalve Lyrodus pedicellatus (2007), Appl. Environ. Microbiol., 73, 7785-7788.
[Zhang 2006] Zhang, Y.H.; Lynd, L.R. A functionally based model for hydrolysis of cellulose by fungal cellulase (2006), Biotechnol. Bioeng., 94, 888-898.
[Valaskova 2006] Valaskova, V.; Baldrian, P. Degradation of cellulose and hemicelluloses by the brown rot fungus Piptoporus betulinus - production of extracellular enzymes and characterization of the major cellulases (2006), Microbiology, 152, 3613-3622.
[Toda 2008] Toda, H.; Nagahata, N.; Amano, Y.; Nozaki, K.; Kanda, T.; Okazaki, M.; Shimosaka, M. Gene cloning of cellobiohydrolase II from the white rot fungus Irpex lacteus MC-2 and its expression in Pichia pastoris (2008), Biosci. Biotechnol. Biochem., 72, 3142-3147.
[Vuong 2009a] Vuong, T.V.; Wilson, D.B. Processivity, synergism, and substrate specificity of Thermobifida fusca Cel6B (2009), Appl. Environ. Microbiol., 75, 6655-6661.
[Vuong 2009b] Vuong, T.V.; Wilson, D.B. The absence of an identifiable single catalytic base residue in Thermobifida fusca exocellulase Cel6B (2009), FEBS J., 276, 3837-3845.
[Lee 2011] Lee, K.M.; Joo, A.R.; Jeya, M.; Lee, K.M.; Moon, H.J.; Lee, J.K. Production and characterization of cellobiohydrolase from a novel strain of Penicillium purpurogenum KJS506 (2011), Appl. Biochem. Biotechnol., 163, 25-39.
[Takahashi 2010] Takahashi, M.; Takahashi, H.; Nakano, Y.; Konishi, T.; Terauchi, R.; Takeda, T. Characterization of a cellobiohydrolase (MoCel6A) produced by Magnaporthe oryzae (2010), Appl. Environ. Microbiol., 76, 6583-6590.
[Barr 1996] Barr, B.K.; Hsieh, Y.L.; Ganem, B.; Wilson, D.B Identification of two functionally different classes of exocellulases (1996), Biochemistry, 35, 586-592.
[Park 2011] Park, J.I.; Kent, M.S.; Datta, S.; Holmes, B.M.; Huang, Z.; Simmons, B.A.; Sale, K.L.; Sapra, R. Enzymatic hydrolysis of cellulose by the cellobiohydrolase domain of CelB from the hyperthermophilic bacterium Caldicellulosiruptor saccharolyticus (2011), Biores. Technol., 102, 5988-5994.
[Shin 2010] Shin, K.; Kim, Y.H.; Jeya, M.; Lee, J.K.; Kim, Y.S. Purification and characterization of a thermostable cellobiohydrolase from Fomitopsis pinicola (2010), J. Microbiol. Biotechnol., 20, 1681-1688.
[Fang 2013] Fang, H.; Xia, L. High activity cellulase production by recombinant Trichoderma reesei ZU-02 with the enhanced cellobiohydrolase production (2013), Biores. Technol., 144, 693-697.
[Boonvitthya 2013] Boonvitthya, N.; Bozonnet, S.; Burapatana, V.; ODonohue, M.J.; Chulalaksananukul, W. Comparison of the heterologous expression of Trichoderma reesei endoglucanase II and cellobiohydrolase II in the yeasts Pichia pastoris and Yarrowia lipolytica (2013), Mol. Biotechnol., 54, 158-169.
[Wang 2013] Wang, H.C.; Chen, Y.C.; Huang, C.T.; Hseu, R.S. Cloning and characterization of a thermostable and pH-stable cellobiohydrolase from Neocallimastix patriciarum J11 (2013), Protein Expr. Purif., 90, 153-159.
[Fang 2015] Fang, H.; Xia, L. Heterologous expression and production of Trichoderma reesei cellobiohydrolase II in Pichia pastoris and the application in the enzymatic hydrolysis of corn stover and rice straw (2015), Biomass Bioenergy, 78, 99-109.
[Chen 2014] Chen, Y.C.; Chen, W.T.; Liu, J.C.; Tsai, L.C.; Cheng, H.L. A highly active beta-glucanase from a new strain of rumen fungus Orpinomyces sp. Y102 exhibits cellobiohydrolase and cellotriohydrolase activities (2014), Biores. Technol., 170, 513-521.
[Woon 2016a] Woon, J.; Mackeen, M.M.; Sudin, A.; Mahadi, N.; Illias, R.; Murad, A.; Bakar, F. Production of an oligosaccharide-specific cellobiohydrolase from the thermophilic fungus Thielavia terrestris (2016), Biotechnol. Lett., 38, 825-832.
[Heinzelman 2009b] Heinzelman, P.; Snow, C.D.; Wu, I.; Nguyen, C.; Villalobos, A.; Govindarajan, S.; Minshull, J.; Arnold, F.H. A family of thermostable fungal cellulases created by structure-guided recombination (2009), Proc. Natl. Acad. Sci. USA, 106, 5610-5615.
[Ganju 1989] Ganju, R.K.; Murthy, S.K.; Vithayathil, P.J. Purification and characterization of two cellobiohydrolases from Chaetomium thermophile var. coprophile (1989), Biochim. Biophys. Acta, 993, 266-274 .
[Lee 2018] Lee, C.R.; Chi, W.J.; Lim, J.H.; Dhakshnamoorthy, V.; Hong, S.K. Expression and characterization of the processive exo-beta-1,4-cellobiohydrolase SCO6546 from Streptomyces coelicolor A(3) (2018), J. Basic Microbiol., 58, 310-321 .
[Hayashida 1988] Hayashida, S.; Mo, K.; Hosoda, A. Production and characteristics of avicel-digesting and non-avicel-digesting cellobiohydrolases from Aspergillus ficum (1988), Appl. Environ. Microbiol., 54, 1523-1529 .
[Tuohy 2002] Tuohy, M.G.; Walsh, D.J.; Murray, P.G.; Claeyssens, M.; Cuffe, M.M.; Savage, A.V.; Coughlan, M.P. Kinetic parameters and mode of action of the cellobiohydrolases produced by Talaromyces emersonii (2002), Biochim. Biophys. Acta, 1596, 366-380 .
[Guo 2013] Guo, J.; Catchmark, J.M. Binding specificity and thermodynamics of cellulose-binding modules from Trichoderma reesei Cel7A and Cel6A (2013), Biomacromolecules, 14, 1268-1277 .
[Gavlighi 2013] Gavlighi, H.A.; Meyer, A.S.; Mikkelsen, J.D. Enhanced enzymatic cellulose degradation by cellobiohydrolases via product removal (2013), Biotechnol. Lett., 35, 205-212 .
[Du 2018] Du, J.; Zhang, X.; Li, X.; Zhao, J.; Liu, G.; Gao, B.; Qu, Y. The cellulose binding region in Trichoderma reesei cellobiohydrolase I has a higher capacity in improving crystalline cellulose degradation than that of Penicillium oxalicum (2018), Biores. Technol., 266, 19-25 .
[Christensen 2018] Christensen, S.J.; Kari, J.; Badino, S.F.; Borch, K.; Westh, P. Rate-limiting step and substrate accessibility of cellobiohydrolase Cel6A from Trichoderma reesei (2018), FEBS J., 285, 4482-4493 .
[Han 2018b] Han, C.; Li, W.; Hua, C.; Sun, F.; Bi, P.; Wang, Q. Enhancement of catalytic activity and thermostability of a thermostable cellobiohydrolase from Chaetomium thermophilum by site-directed mutagenesis (2018), Int. J. Biol. Macromol., 116, 691-697 .
[Nakabayashi 2019] Nakabayashi, M.; Kamachi, S.; Malle, D.; Yanamoto, T.; Kishishita, S.; Fujii, T.; Inoue, H.; Ishikawa, K. Construction of thermostable cellobiohydrolase I from the fungus Talaromyces cellulolyticus by protein engineering (2019), Protein Eng. Des. Sel., 32, 33-40 .
[Tegl 2016] Tegl, G.; Oehlknecht, C.; Vielnascher, R.; Rollett, A.; Hofinger-Horvath, A.; Kosma, P.; Guebitz, G. Cellobiohydrolases produce different oligosaccharides from chitosan (2016), Biomacromolecules, 17, 2284-2292 .
[Woon 2016b] Woon, J.; Mackeen, M.; Sudin, A.; Mahadi, N.; Illias, R.; Murad, A.; Bakar, F. Production of an oligosaccharide-specific cellobiohydrolase from the thermophilic fungus Thielavia terrestris (2016), Biotechnol. Lett., 38, 825-832 .